all-trans-retinol + 1,2-dihexadecanoyl-sn-glycero-3-phosphocholine = all-trans-retinyl hexadecanoate + 2-hexadecanoyl-sn-glycero-3-phosphocholine
Rhea reaction RHEA:43904

Left side:
- all-trans-retinol: CHEBI:17336; formula C20H30O, charge 0; SMILES CC1=C(/C=C/C(C)=C/C=C/C(C)=C/CO)C(C)(C)CCC1
- 1,2-dihexadecanoyl-sn-glycero-3-phosphocholine: CHEBI:72999; formula C40H80NO8P, charge 0; SMILES CCCCCCCCCCCCCCCC(=O)OC[C@H](COP(=O)([O-])OCC[N+](C)(C)C)OC(=O)CCCCCCCCCCCCCCC
Right side:
- all-trans-retinyl hexadecanoate [all-trans-retinyl palmitate]: CHEBI:17616; formula C36H60O2, charge 0; SMILES CCCCCCCCCCCCCCCC(=O)OC/C=C(C)/C=C/C=C(C)/C=C/C1=C(C)CCCC1(C)C
- 2-hexadecanoyl-sn-glycero-3-phosphocholine [2-palmitoyl-sn-glycero-3-phosphocholine]: CHEBI:76078; formula C24H50NO7P, charge 0; SMILES CCCCCCCCCCCCCCCC(=O)O[C@H](CO)COP(=O)([O-])OCC[N+](C)(C)C
Reaction SMILES (left to right): CC1=C(/C=C/C(C)=C/C=C/C(C)=C/CO)C(C)(C)CCC1.CCCCCCCCCCCCCCCC(=O)OC[C@H](COP(=O)([O-])OCC[N+](C)(C)C)OC(=O)CCCCCCCCCCCCCCC>>CCCCCCCCCCCCCCCC(=O)OC/C=C(C)/C=C/C=C(C)/C=C/C1=C(C)CCCC1(C)C.CCCCCCCCCCCCCCCC(=O)O[C@H](CO)COP(=O)([O-])OCC[N+](C)(C)C
Status: approved, chemically balanced.
Specific form of: all-trans-retinol + a 1,2-diacyl-sn-glycero-3-phosphocholine = an all-trans-retinyl ester + a 2-acyl-sn-glycero-3-phosphocholine (RHEA:78175)

Enzymes curated in Swiss-Prot (4 proteins, 4 organisms):
- Bos taurus (Bovine): LRAT, Lecithin retinol acyltransferase (Q9BGL2; physiological direction left-to-right; experimental; PMID:9920938)
- Homo sapiens (Human): LRAT, Lecithin retinol acyltransferase (O95237; physiological direction left-to-right; experimental; PMID:10819989)
- Rattus norvegicus (Rat): Lrat, Lecithin retinol acyltransferase (Q9JI61; physiological direction left-to-right; experimental; PMID:17158102)
- Mus musculus (Mouse): Lrat, Lecithin retinol acyltransferase (Q9JI60; physiological direction left-to-right; by similarity)

Literature: PMID:16787387, PMID:10819989, PMID:9920938
